# phosphotyrosine protein phosphatase (ptpA, PA2978)

Organism: Pseudomonas aeruginosa PAO1
Location: Cytoplasmic
General function: cellular protein metabolic process, response to stimulus, protein phosphorylation, protein dephosphorylation
Specific function: protein tyrosine phosphatase activity